Ganglioside GT1c(t18:0)
=======================

SwissLipids class SLM:000758611.
Synonyms: beta-D-galactosyl-(1->3)-N-acetyl-beta-D-galactosaminyl-(1->4)-[N-acetyl-alpha-neuraminosyl-(2->8)-N-acetyl-alpha-neuraminosyl-(2->8)-N-acetyl-alpha-neuraminosyl-(2->3)]-beta-D-galactosyl-(1->4)-beta-D-glucosyl-(1<->1')-ceramide(t18:0)(3-)
Parent class: Ganglioside GT1c
Formula: C78H129N5O48R
SMILES: [C@@]1(O[C@]([C@@H]([C@H](C1)O)NC(C)=O)([C@@H]([C@H](O[C@]2(O[C@]([C@@H]([C@H](C2)O)NC(C)=O)([C@@H]([C@@H](CO)O[C@]3(O[C@]([C@@H]([C@H](C3)O)NC(C)=O)([C@@H]([C@@H](CO)O)O)[H])C(=O)[O-])O)[H])C(=O)[O-])CO)O)[H])(C([O-])=O)O[C@H]4[C@H]([C@H](O[C@H]([C@@H]4O)O[C@@H]5[C@H](O[C@@H](OC[C@@H]([C@@H]([C@@H](CCCCCCCCCCCCCC)O)O)NC(=O)*)[C@@H]([C@H]5O)O)CO)CO)O[C@H]6[C@@H]([C@H]([C@@H](O)[C@H](O6)CO)O[C@H]7[C@@H]([C@@H](O)[C@H]([C@H](O7)CO)O)O)NC(C)=O
ChEBI: CHEBI:141745
Lipid structures in the class: 85